Organisms with evidence: Pisum sativum
Source: MetaCyc

Reaction steps:
1. stachyose + galactinol => verbascose + myo-inositol (EC 2.4.1.-)
   enzyme: stachyose galactinol:verbascose galactosyltransferase [Pisum sativum], encoded by STS1 (Q93XK2)
2. verbascose + galactinol => ajugose + myo-inositol (EC 2.4.1.-)
   enzyme: verbascose galactinol:ajugose galactosyltransferase [Pisum sativum], encoded by STS1 (Q93XK2)

Genes (1): STS1

The pathway described above is: ajugose biosynthesis I (galactinol-dependent)

Identifier: PWY-5342
Synonyms: verbascose biosynthesis I (galactinol-dependent)
Pathway class: Glycan Pathways; Oligosaccharide Biosynthesis
Linked pathways: stachyose -> stachyose biosynthesis
Expected taxonomic range: Fabaceae
References: PMID 12232288, 12228647, 12223871, 11675396, 12244450, 10758476

Summary:
General Background

Verbascose and ajugose are two members of the so-called 'raffinose series' of sucrosyl oligosaccharides (also known as raffinose family oligosaccharides, RFOs). Sucrosyl oligosaccharides represent a large portion of primary oligosaccharides in plants (defined as oligosaccharides synthesized by the action of a glycosyl transferase that mediates the transfer of a glycopyranosyl residue to either the glucopyranosyl or fructofuranosyl moiety of sucrose. They are differentiated from secondary oligosaccharides which are generated by the hydrolysis of higher oligosaccharides, polysaccharides or heterosides. For review, see [Kandler82]). Members of the raffinose series occur at least in traces in each plant family; it is one of the most widespread sucrosyl oligosaccharide series in flowering plants and might even be ubiquitous (see [Kandler82] for review). This series comprises raffinose, stachyose, verbascose,ajugose as well as several other compounds with a higher degree of polymerization (DP; the highest is a nonasaccharide; none of these higher-DP oligosaccharides in the series have not yet been named). The sugars of this series consist of α1,6-linked chains of D-galactose attached to the 6-glucosyl position of sucrose. They are synthesized in leaves, roots and tubers. Raffinose and stachyose are the two most commonly found oligosaccharides of this series (see stachyose biosynthesis). However, higher RFOs with DP are also found in certain species such as the frost-hardy Ajuga reptans, in which both short-chain and long-chain RFOs are present and have been speculated to act as antifreeze or antisalt agents [PMID 12232288, 12228647, 12223871, 10758476]. The biosynthesis of higher-DP RFOs appears to occurs via two routes: one is dependent on galactinol, and requires enzymes similar to that of the stachyose biosynthesis pathway (this pathway), the other does not appear to require galactinol (see ajugose biosynthesis II (galactinol-independent)).

Enzymes of the pathway: A single enzyme has been described that can catalyze both polymerization steps of this pathway. This enzyme, galactinol:raffinose galactosyltransferase, catalyzes the chain elongation of RFOs by transferring the α-galactosyl residue of galactinol to RFO molecules. The enzyme appears to be primarily a stachyose synthase catalyzing the galactosylation of raffinose into stachyose. However, it was shown to also use stachyose and verbascose as substrates.
